Sunitinib
organism not stated, Comparative Toxicogenomics Database, MeSH D000077210

Sunitinib results in decreased activity of protein:
- CSF1, FLT1, FLT3, FLT4, KDR, KIT, PDGFRA, PDGFRB (PMID 20616376)

Sunitinib binds to protein:
- CSF1R (PMID 20045709)

Interactions in context:
- CYP3A4 protein results in decreased ethylation of Sunitinib (PMID 29847931)
- [CYP3A4 protein results in decreased ethylation of Sunitinib] which results in increased chemical synthesis of SU 12662 (PMID 29847931)
- CYP3A4 protein results in increased metabolism of Sunitinib (PMID 29847931)
- [CYP3A4 protein results in increased metabolism of Sunitinib] which results in increased chemical synthesis of SU 12662 (PMID 29847931)

Effects on cell and tissue processes:
- Sunitinib affects negative regulation of angiogenesis (PMID 23288144)
- Sunitinib affects negative regulation of protein tyrosine kinase activity (PMID 23288144)
- Sunitinib results in increased negative regulation of protein tyrosine kinase activity (PMID 33271325)
- Sunitinib results in increased negative regulation of vascular endothelial growth factor receptor signaling pathway (PMID 33271325)
- Sunitinib affects response to platelet-derived growth factor (PMID 24321339)
